Kinetic measurements of one enzymatic reaction
Mus musculus: 1-acylglycerol-3-phosphate O-acyltransferase (EC 2.3.1.51), Agpat3 (Q9D517). Source: Characterization of mouse lysophosphatidic acid acyltransferase 3: an enzyme with dual functions in the testis (PMID 19114731).
  forward direction; tissue heart; recombinant; pH 7.4, 37 °C; Km(Arachidonyl-CoA) 1.59e-05 M, concentration(Arachidonyl-CoA) 1.5e-06 to 0.0001 M, concentration(unknown compound) 0.02 mg/ml, concentration(1-Palmitoylglycerol 3-phosphate) 5e-05 M, Vmax 8.4e-07 mol s^-1 g^-1
  forward direction; tissue heart; recombinant; pH 7.4, 37 °C; concentration(unknown compound) 0.02 mg/ml, Km(1-Palmitoylglycerol 3-phosphate) 2.63e-05 M, concentration(1-Palmitoylglycerol 3-phosphate) 6.25e-06 to 0.0001 M, Vmax 3.633e-07 mol s^-1 g^-1, concentration(Arachidonyl-CoA) 2.5e-05 M

Reaction: Arachidonyl-CoA + 1-Palmitoylglycerol 3-phosphate <-> Coenzyme A + 1-Palmitoyl-2-arachidonyl-sn-glycerol-3-phosphate (SABIO-RK)